# holocytochrome-c synthase
EC 4.4.1.17
Class: Lyases > Carbon-sulfur lyases > Carbon-sulfur lyases (only sub-subclass identified to date)
Systematic name: holocytochrome-c apocytochrome-c-lyase (heme-forming)
Also called: cytochrome c heme-lyase; holocytochrome c synthetase; holocytochrome-c apocytochrome-c-lyase

Reaction:
* holocytochrome c = apocytochrome c + heme

Reactions in KEGG:
* Cytochrome c <=> Apocytochrome c + Heme (R02480)

Substrates:
* holocytochrome c

Products:
* apocytochrome c; heme

Pathways:
* Porphyrin metabolism (map00860)
* Metabolic pathways (map01100)

Comment:
* In the reverse direction, the enzyme catalyses the attachment of heme to two cysteine residues in the protein, forming thioether links.

Orthologs:
* cytochrome c heme-lyase (HCCS, K01764): human HCCS; budding yeast CYC3, CYT2

History:
* EC 4.4.1.17 created 1990

References:
* Dumont ME et al. Identification and sequence of the gene encoding cytochrome c heme lyase in the yeast Saccharomyces cerevisiae. EMBO J 6:235-41 (1987) PMID:3034577
